Kinase: MINK1 (misshapen like kinase 1)
Species: Homo sapiens
Database: PhosphoSitePlus kinase-substrate dataset
Notation: residue and position, then seven residues on each side, with modifiable residues in lower case

Substrates (3):
- LATS1 (large tumor suppressor kinase 1): T1079 EHAFyEFtFRRFFDD (in vitro)
- NR3C1 (nuclear receptor subfamily 3 group C member 1): T562 StWRIMTtLNMLGGR in Hormone_recep (in vitro); T635 IINEQRMtLPCMYDQ in Hormone_recep (in vitro); T524 NKtIVPAtLPQLTPT (in vitro)
- SMAD1 (SMAD family member 1): T322 sNVNRNStIENTRRH in MH2 (in vivo and in vitro)
